# lactadherin
KEGG ortholog K17253
Symbol: MFGE8

Pathways
Efferocytosis (map04148)

Functional classification
KEGG Orthology (KO) > Brite Hierarchies > Protein families: signaling and cellular processes > Exosome
Exosome > Exosomal proteins > Proteins found in most exosomes

Genes in model organisms
Homo sapiens (human): MFGE8
Mus musculus (house mouse): Mfge8
Rattus norvegicus (rat): Mfge8
Danio rerio (zebrafish): mfge8a, mfge8b

References
Raymond A et al. SED1/MFG-E8: a bi-motif protein that orchestrates diverse cellular interactions. J Cell Biochem 106:957-66 (2009) doi:10.1002/jcb.22076
